MNXR138553: Lipase

Reaction: Monoacylglycerol 2 (MNXM162766) + H2O (WATER) = R total 2 position (MNXM739609) + glycerol (MNXM89612)
Not balanced or not checked.

The same reaction in each source database:
- BiGG LPS3_cho (Lipase): Glycerol + H+ + R total 2 position = H2O H2O + Monoacylglycerol 2
- BiGG LPS3e_cho (Lipase, extracellular): Glycerol + H+ + R total 2 position = H2O H2O + Monoacylglycerol 2
